PLAU
Organism: Homo sapiens
Protein name: Urokinase-type plasminogen activator

Receptors in cell-cell communication lists:
1. PLAUR (Urokinase plasminogen activator surface receptor): listed by Baccin 2019 (via LIANA), CellChatDB v2, CellPhoneDB v5, CellTalkDB, Cellinker (via LIANA), ConnectomeDB2025, EMBRACE (via LIANA), HPMR (via LIANA), ICELLNET (via LIANA), ICELLNET v2, Kirouac 2010 (via LIANA), LIANA consensus, LRdb, NicheNet v1, NicheNet v2, OmniPath ligrecextra, Qiao 2014, Ramilowski 2015, Raredon 2019, connectomeDB2020, iTALK; PLAU signalling; secreted signaling; Signaling by Plasminogen Activator; ligand-receptor; secreted ligand; literature supported; stimulation; Vasoactive; PMID 11501527, 16456079, 3031025, 3023326, 24465541, 16879932, 16189514, 24457100, 33961781, 18376415, 19017363, 22285761, 16979660
2. LRP1 (Prolow-density lipoprotein receptor-related protein 1): listed by CellTalkDB, Cellinker (via LIANA), ConnectomeDB2025, EMBRACE (via LIANA), LIANA consensus, LRdb, NicheNet v1, NicheNet v2, OmniPath ligrecextra, Ramilowski 2015, Raredon 2019, connectomeDB2020, iTALK; secreted ligand; literature supported; stimulation; Vasoactive; PMID 11560943, 10896774, 8490961
3. LRP2 (Low-density lipoprotein receptor-related protein 2): listed by Baccin 2019 (via LIANA), CellTalkDB, Cellinker (via LIANA), ConnectomeDB2025, EMBRACE (via LIANA), LIANA consensus, LRdb, NicheNet v1, NicheNet v2, OmniPath ligrecextra, Ramilowski 2015, connectomeDB2020, iTALK; secreted ligand; inferred from the human pair; literature supported; predicted; PMID 8344937, 7673355, 16713569
4. IGF2R (Cation-independent mannose-6-phosphate receptor): listed by CellTalkDB, Cellinker (via LIANA), EMBRACE (via LIANA), LIANA consensus, LRdb, NicheNet v1, NicheNet v2, OmniPath ligrecextra, Ramilowski 2015, connectomeDB2020, iTALK; secreted ligand; literature supported; predicted; PMID 9566979
5. ST14 (Suppressor of tumorigenicity 14 protein): listed by Baccin 2019 (via LIANA), CellTalkDB, Cellinker (via LIANA), EMBRACE (via LIANA), LIANA consensus, LRdb, NicheNet v2, OmniPath ligrecextra, Ramilowski 2015, connectomeDB2020, iTALK; secreted ligand; literature supported; PMID 12815039, 17255532, 10962009
6. VLDLR (Very low-density lipoprotein receptor): listed by CellTalkDB, ConnectomeDB2025, EMBRACE (via LIANA), LIANA consensus, LRdb, OmniPath ligrecextra, Ramilowski 2015, iTALK; putative; PMID 9405275, 7592875
7. ITGA3 (Integrin alpha-3): listed by CellTalkDB, EMBRACE (via LIANA), LIANA consensus, LRdb, OmniPath ligrecextra, Ramilowski 2015, iTALK; putative; PMID 32196115
8. ITGA5 (Integrin alpha-5): listed by CellTalkDB, EMBRACE (via LIANA), LIANA consensus, LRdb, OmniPath ligrecextra, Ramilowski 2015, iTALK; putative; PMID 32196115
9. ITGAM (Integrin alpha-M): listed by CellTalkDB, ConnectomeDB2025, LIANA consensus, LRdb, OmniPath ligrecextra, Ramilowski 2015, iTALK; putative; PMID 21969013
10. ITGB1 (Integrin beta-1): listed by CellTalkDB, EMBRACE (via LIANA), LIANA consensus, LRdb, OmniPath ligrecextra, Ramilowski 2015, iTALK; putative; PMID 32196115
11. ITGB5 (Integrin beta-5): listed by CellTalkDB, EMBRACE (via LIANA), LIANA consensus, LRdb, OmniPath ligrecextra, Ramilowski 2015, iTALK; putative; PMID 32196115
12. ITGAV (Integrin alpha-V): listed by CellTalkDB, EMBRACE (via LIANA), LRdb, OmniPath ligrecextra, Ramilowski 2015, iTALK; putative; PMID 32196115
13. ITGB2 (Integrin beta-2): listed by CellTalkDB, EMBRACE (via LIANA), LRdb, OmniPath ligrecextra, Ramilowski 2015, iTALK; putative; PMID 32196115
14. MRC2 (C-type mannose receptor 2): listed by CellTalkDB, EMBRACE (via LIANA), LRdb, OmniPath ligrecextra, Ramilowski 2015, iTALK; putative; PMID 11413046, 7904248
15. CD44 (CD44 antigen): listed by NicheNet v1; predicted